3-methyl-N-phenyl-N-(3-(piperidin-1-yl)propyl)benzofuran-2-carboxamide
Mus musculus, Comparative Toxicogenomics Database, MeSH C577636

3-methyl-N-phenyl-N-(3-(piperidin-1-yl)propyl)benzofuran-2-carboxamide binds to protein:
- Sigmar1 (PMID 22923735)

3-methyl-N-phenyl-N-(3-(piperidin-1-yl)propyl)benzofuran-2-carboxamide results in decreased expression of protein:
- Vdac2 (PMID 22923735)
